Type: phenotype
Organism: Homo sapiens

Curated causal relations that act on it:
- STX11 (Syntaxin-11) up-regulates [this phenotype] (indirect).
  Evidence (PMID 22767500; Homo sapiens): In contrast to previous studies,13,15,16,19 the results of the present study show that syntaxin-2 and syntaxin-4 are not required for release, but that syntaxin-11 is critical for platelet exocytosis.
- STX11-SNAP23 SNARE complex (complex: SNAP23, STX11) up-regulates [this phenotype] (indirect).
  Evidence (PMID 22767500; Homo sapiens, T-lymphocyte): Coimmunoprecipitation experiments showed that syntaxin-11 can form SNARE complexes with both VAMP-8 and SNAP-23.  The SNAREs form transmembrane complexes that mediate membrane fusion and granule cargo release.
- STX11-VAMP8 SNARE complex (complex: STX11, STXBP2, VAMP8) up-regulates [this phenotype] (indirect).
  Evidence (PMID 22767500; Homo sapiens, T-lymphocyte): Coimmunoprecipitation experiments showed that syntaxin-11 can form SNARE complexes with both VAMP-8 and SNAP-23.  The SNAREs form transmembrane complexes that mediate membrane fusion and granule cargo release.
- F-actin_assembly (phenotype) down-regulates [this phenotype] (indirect).
  Evidence (PMID 23805129; Homo sapiens, blood platelet): Inhibition of actin polymerization also augments the kinetics and degree of alpha-granule release (Flaumenhaft et al., 2005). These results suggest that F-actin disassembly might actually be required for normal granule secretion and that activation-mediated granule release is related to actin.

Regulated entity: Platelet_degranulation
Identifier: SIGNOR-PH138